# hosphoprotein associated with glycosphingolipid-enriched microdomains 1
KEGG ortholog K26521
Symbol: PAG1

Functional classification
* KEGG Orthology (KO) > Not Included in Pathway or Brite > Unclassified: signaling and cellular processes > Signaling proteins

Genes in model organisms
* Homo sapiens (human): PAG1
* Mus musculus (house mouse): Pag1
* Rattus norvegicus (rat): Pag1
* Danio rerio (zebrafish): pag1

References
* Brdicka T et al. Phosphoprotein associated with glycosphingolipid-enriched microdomains (PAG), a novel ubiquitously expressed transmembrane adaptor protein, binds the protein  tyrosine kinase csk and is involved in regulation of T cell activation. J Exp Med 191:1591-604 (2000) doi:10.1084/jem.191.9.1591
